3-dehydroquinate dehydratase
EC 4.2.1.10
Class: Lyases > Carbon-oxygen lyases > Hydro-lyases
Systematic name: 3-dehydroquinate hydro-lyase (3-dehydroshikimate-forming)
Also called: 3-dehydroquinate hydrolase; DHQase; dehydroquinate dehydratase; 3-dehydroquinase; 5-dehydroquinase; dehydroquinase; 5-dehydroquinate dehydratase; 5-dehydroquinate hydro-lyase; 3-dehydroquinate hydro-lyase

Reaction
- 3-dehydroquinate = 3-dehydroshikimate + H2O

Reactions in KEGG
- 3-Dehydroquinate <=> 3-Dehydroshikimate + H2O (R03084)

Substrates
- 3-dehydroquinate

Products
- 3-dehydroshikimate; H2O

Pathways
- Phenylalanine, tyrosine and tryptophan biosynthesis (map00400)
- Metabolic pathways (map01100)
- Biosynthesis of secondary metabolites (map01110)

Orthologs
- 3-dehydroquinate dehydratase / shikimate dehydrogenase (aroDE, DHQ-SDH, K13832): Arabidopsis MEE32
- 3-dehydroquinate dehydratase I (aroD, K03785): E. coli aroD
- pentafunctional AROM polypeptide (ARO1, K13830): budding yeast ARO1
- 3-dehydroquinate dehydratase II (aroQ, qutE, K03786)

History
- EC 4.2.1.10 created 1961, modified 1976

References
- MITSUHASHI S and DAVIS BD. Aromatic biosynthesis. XII. Conversion of 5-dehydroquinic acid to 5-dehydroshikimic acid dy 5-dehydroquinase. Biochim Biophys Acta 15:54-61 (1954) PMID:13198937
- MITSUHASHI S and DAVIS BD. Aromatic biosynthesis. XIII. Conversion of quinic acid to 5-dehydroquinic acid by quinic dehydrogenase. Biochim Biophys Acta 15:268-80 (1954) PMID:13208693
